Organism: Mus musculus

Receptors in cell-cell communication lists:
[this ligand] (Gap junction alpha-4 protein): listed by Baccin 2020, NeuronChatDB; Gap-junction-protein; membrane ligand; curators' verdict: correct; PMID 12126230

Ligand: Gja4
Protein name: Gap junction alpha-4 protein